Reaction catalysed:
- 1-guanidino-1-deoxy-scyllo-inositol 4-phosphate + H2O = 1-guanidino-1-deoxy-scyllo-inositol + phosphate
Rhea reactions: 1-guanidino-1-deoxy-scyllo-inositol 4-phosphate + H2O = 1-guanidino-1-deoxy-scyllo-inositol + phosphate (RHEA:15777)

This is EC 3.1.3.40, guanidinodeoxy-scyllo-inositol-4-phosphatase.
Class: Hydrolases (EC 3.-.-.-) > Acting on ester bonds (EC 3.1.-.-) > Phosphoric monoester hydrolases (EC 3.1.3.-)
